Cullins (Culilns subunits of  multisubunit E3 ubiquitin ligases)
Signalling relations curated in SPIKE. Organism: Homo sapiens.

Family with members: CUL1, CUL2, CUL3, CUL4A, CUL4B, CUL5, CUL7